Causal activity model. Organism: Mus musculus.

1. activity of Mup5 [PMID 23446533]
   is causally upstream of or within step 2 (response to food) [PMID 23446533]
2. response to food
   occurs in: liver [PMID 23446533]; urine [PMID 23446533]

Gene products: Mup5

Model: Mup5 mouse PMID:23446533